Pathway figure: Changes in Neuronal Signaling and Cell Stress Response Pathways are Associated with a Multigenic Response of Drosophila melanogaster to DDT Selection
Paper: Changes in Neuronal Signaling and Cell Stress Response Pathways are Associated with a Multigenic Response of Drosophila melanogaster to DDT Selection. Keon Mook Seong, et al. Genome Biol Evol. 2017 Dec;9(12):3356-3372. PMC5737697, F4
Automatic matches of the figure's words to Drosophila melanogaster gene names (unchecked): cold, Hsp27, Hsp70Ba, Hsf, Prx4, CG18787, CG14820, Ser12, Gapdh2, Ccs, p53, Pxn, PPO2, sun, CG9331, bsk, Hsp70Bb, Lectin-galC1

Caption: —Functional interaction network connecting the downregulated serine protease, Ser12, to cellular pathways involved in apoptosis and response to stress. Protein–protein interaction and activation of the thioredoxin peroxidase 2, Jafrac2, by Ser12 directly signals the activation of apoptotic cysteine-type endopeptidase, as well as potential regulatory cascades involving prophenol oxidase 2 (PPO2). Jafrac2 is also involved in cellular response to oxidative stress conditions, and regulated cell survival via the Janus activated kinase/signal transducer and activator of transcription (JAK/STAT) pathway. Up- and downregulated transcripts were indicated in green and orange boxes, respectively. Putative networks defined between DEGs and gene ontologies (biological processes; gray nodes) were connected by DEG yeast-2-hybrid protein–protein interaction partners.
